A human signalling or metabolic network element (an asterisk marks a variant)

Definition:
SpvD -| XPO2 -> (KPNA1+KPNA3) -> NFKB

Steps:
1) SpvD (spvD) inhibits XPO2 (CSE1L).
2) XPO2 activates (KPNA1+KPNA3).
3) (KPNA1+KPNA3) activates NFKB (NFKB1+RELA).

Perturbants:
  K19557 (SpvD)  spvD; salmonella plasmid virulence protein D

Genes:
  CSE1L; chromosome segregation 1 like (GeneID 1434)
  KPNA1; karyopherin subunit alpha 1 (GeneID 3836)
  KPNA3; karyopherin subunit alpha 3 (GeneID 3839)
  NFKB1; nuclear factor kappa B subunit 1 (GeneID 4790)
  RELA; RELA proto-oncogene, NF-kB subunit (GeneID 5970)

This network is Salmonella SpvD to TNF-NFKB signaling pathway.
KEGG network element N01118, Homo sapiens
Type: Pathogen

Network maps:
  TNF signaling (nt06516)
  Salmonella (nt06181)

Pathways:
  Salmonella infection (hsa05132)

Diseases:
  Salmonellosis (H00113)

References:
  Rolhion N et al. Inhibition of Nuclear Transport of NF-kB p65 by the Salmonella Type III Secretion System Effector SpvD. PLoS Pathog 12:e1005653 (2016) doi:10.1371/journal.ppat.1005653
